Reaction: ATP + D-Glycerate <-> ADP + 3-Phospho-D-glycerate (SABIO-RK)

Homo sapiens: glycerate kinase (EC 2.7.1.31).
  - D-Glycerate + ATP => ADP + 3-Phospho-D-glycerate; rate law Michaelis-Menten; pH 7.1, 30 °C; concentration(D-Glycerate) 0 to 0.0001 M, concentration(ATP) 0.005 M, Km(D-Glycerate) 1.5e-05 M, Vmax 1.433e-08 ± 3.5e-09 katal g^-1
  - D-Glycerate + ATP => ADP + 3-Phospho-D-glycerate; rate law Michaelis-Menten; pH 7.1, 30 °C; Km(D-Glycerate) 1.5e-05 M, concentration(D-Glycerate) 0 to 0.0001 M, Vmax 5e-10 katal g^-1, concentration(ATP) 0.005 M
Pisum sativum: glycerate kinase (EC 2.7.1.31). Source: Glycerate kinase from leaves of C3 plants (PMID 6307152).
  - D-Glycerate + ATP => 3-Phospho-D-glycerate + ADP; tissue leaf; cofactor Mg2+; rate law Michaelis-Menten; pH 8, 30 °C; concentration(Mg2+) 0.01 M, concentration(ATP) 0.005 M, Km(D-Glycerate) 0.000188 M, concentration(D-Glycerate) 0.004 M
  - ATP + D-Glycerate => ADP + 3-Phospho-D-glycerate; tissue leaf; cofactor Mg2+; rate law Michaelis-Menten; pH 8, 30 °C; Km(ATP) 0.000692 M, concentration(Mg2+) 0.01 M, concentration(D-Glycerate) 0.004 M, concentration(ATP) 0.005 M
Rattus norvegicus: glycerate kinase (EC 2.7.1.31).
  - D-Glycerate + ATP => ADP + 3-Phospho-D-glycerate; rate law Michaelis-Menten; pH 7.5, 25 °C; Km(ATP) 0.00019 M, concentration(ATP) 4e-05 to 0.003 M, concentration(D-Glycerate) 0.02 M
Rattus norvegicus: glycerate kinase (EC 2.7.1.31), Glyctk (Q0VGK3). Source: Identity of mitochondrial and cytosolic glycerate kinases in rat liver and regulation of their intracellular localization by dietary protein (PMID 216417).
  - ATP + D-Glycerate => ADP + 3-Phospho-D-glycerate; tissue liver; rate law Michaelis-Menten; pH 7.5, 25 °C; concentration(D-Glycerate) 5e-05 to 0.001 M, concentration(ATP) 0.00255 M, Km(D-Glycerate) 0.00029 M
  - ATP + D-Glycerate => ADP + 3-Phospho-D-glycerate; tissue liver; rate law Michaelis-Menten; pH 7.5, 25 °C; concentration(ATP) 4e-05 to 0.003 M, Km(ATP) 0.00019 M, concentration(D-Glycerate) 0.02 M
  - D-Glycerate + ATP => ADP + 3-Phospho-D-glycerate; tissue liver; rate law Michaelis-Menten; pH 7.5, 25 °C; concentration(ATP) 0.00255 M, Km(D-Glycerate) 0.00029 M, concentration(D-Glycerate) 5e-05 to 0.001 M
Rattus norvegicus: glycerate kinase (EC 2.7.1.31), Glyctk (Q0VGK3). Source: Purification of rat liver glycerate kinase and studies of its enzymatic and immunological properties (PMID 6252205).
  - ATP + D-Glycerate => 3-Phospho-D-glycerate + ADP; tissue liver; rate law Rapid equilibrium random Bi Bi; pH 8, 37 °C; Km(ATP) 9.1e-05 M, unknown 2.3, Km(D-Glycerate) 3.2e-05 M, concentration(D-Glycerate) 0 to 0.0004 M, concentration(ATP) 0 to 0.00125 M, Vmax 0.0008884 katal g^-1
  - ATP + D-Glycerate => 3-Phospho-D-glycerate + ADP; tissue liver; rate law Michaelis-Menten; pH 8, 37 °C; concentration(D-Glycerate) 0.0004 M, concentration(ATP) 0 to 0.00125 M, Km(ATP) 9.1e-05 M, Vmax 0.0008884 katal g^-1
  - D-Glycerate + ATP => ADP + 3-Phospho-D-glycerate; tissue liver; rate law Michaelis-Menten; pH 8, 37 °C; Vmax 0.0008884 katal g^-1, concentration(ATP) 0.00125 M, Km(D-Glycerate) 3.2e-05 M, concentration(D-Glycerate) 0 to 0.0004 M
Secale cereale: glycerate kinase (EC 2.7.1.31). Source: Glycerate kinase from leaves of C3 plants (PMID 6307152).
  - D-Glycerate + ATP => 3-Phospho-D-glycerate + ADP; tissue leaf; cofactor Mg2+; rate law Michaelis-Menten; pH 8, 30 °C; concentration(ATP) 0.005 M, Km(D-Glycerate) 0.00018 M, concentration(D-Glycerate) 0.004 M, concentration(Mg2+) 0.01 M, Vmax 0.524 katal g^-1
  - D-Glycerate + ATP => ADP + 3-Phospho-D-glycerate; tissue leaf; cofactor Mg2+; rate law Michaelis-Menten; pH 8, 30 °C; concentration(D-Glycerate) 0.004 M, concentration(ATP) 0.005 M, Km(ATP) 0.000655 M, concentration(Mg2+) 0.01 M
Spinacia oleracea: glycerate kinase (EC 2.7.1.31). Source: The substrate specificity, kinetics, and mechanism of glycerate-3-kinase from spinach leaves (PMID 2981505).
  - D-Glycerate + ATP => 3-Phospho-D-glycerate + ADP; tissue leaf; cofactor Mg2+
  - D-Glycerate + ATP => 3-Phospho-D-glycerate + ADP; tissue leaf; cofactor Mg2+; rate law Random sequential; pH 7.8, 25 °C; concentration(Mg2+) 0.005 M, concentration(D-Glycerate) 5.1e-05 to 0.000683 M, Vmax 0.005 mol s^-1 g^-1, concentration(ATP) 9.6e-05 to 0.0024 M, Km(D-Glycerate) 0.00025 ± 2e-05 M, Km(ATP) 0.00021 ± 2e-05 M, kcat 200 s^-1
  - ATP + D-Glycerate => 3-Phospho-D-glycerate + ADP; tissue leaf; cofactor Mg2+; rate law Noncompetitive product inhibition; pH 7.8, 25 °C; Ki(3-Phospho-D-glycerate) 0.0023 ± 0.0006 M, concentration(ATP) 0.0002 M, concentration(Mg2+) 0.005 M, concentration(3-Phospho-D-glycerate) 0 to 0.005 M, Ki(3-Phospho-D-glycerate) 0.00072 ± 0.00012 M, concentration(D-Glycerate) 0.0001 to 0.001 M
  - ATP + D-Glycerate => 3-Phospho-D-glycerate + ADP; tissue leaf; cofactor Mg2+; rate law Noncompetitive product inhibition; pH 7.8, 25 °C; concentration(Mg2+) 0.01 M, concentration(ATP) 0.005 M, concentration(3-Phospho-D-glycerate) 0 to 0.005 M, Ki(3-Phospho-D-glycerate) 0.0093 ± 0.0032 M, concentration(D-Glycerate) 0.0001 to 0.001 M, Ki(3-Phospho-D-glycerate) 0.0099 ± 0.002 M
  - D-Glycerate + ATP => ADP + 3-Phospho-D-glycerate; tissue leaf; cofactor Mg2+; rate law Competitive product inhibition; pH 7.8, 25 °C; Ki(3-Phospho-D-glycerate) 0.0006 ± 6e-05 M, concentration(D-Glycerate) 0.000246 M, concentration(3-Phospho-D-glycerate) 0 to 0.005 M, concentration(Mg2+) 0.0054 M, concentration(ATP) 0.0002 to 0.001 M
  - D-Glycerate + ATP => 3-Phospho-D-glycerate + ADP; tissue leaf; cofactor Mg2+; rate law Competitive product inhibition; pH 7.8, 25 °C; Ki(3-Phospho-D-glycerate) 0.0015 ± 0.0001 M, concentration(3-Phospho-D-glycerate) 0 to 0.005 M, concentration(D-Glycerate) 0.00205 M, concentration(Mg2+) 0.0054 M, concentration(ATP) 0.0002 to 0.001 M
  - D-Glycerate + ATP => 3-Phospho-D-glycerate + ADP; tissue leaf; inhibited by 2-Phospho-D-glycerate; cofactor Mg2+; rate law Competitive inhibition; pH 7.8, 25 °C; concentration(2-Phospho-D-glycerate) 0 to 0.02 M, concentration(D-Glycerate) 0.000246 M, concentration(Mg2+) 0.0054 M, Ki(2-Phospho-D-glycerate) 0.0117 ± 0.001 M, concentration(ATP) 0.0002 to 0.001 M
  - D-Glycerate + ATP => ADP + 3-Phospho-D-glycerate; tissue leaf; inhibited by 2-Phospho-D-glycerate; cofactor Mg2+; rate law Noncompetitive inhibition; pH 7.8, 25 °C; concentration(D-Glycerate) 0.0001 to 0.001 M, Ki(2-Phospho-D-glycerate) 0.0191 ± 0.0015 M, Ki(2-Phospho-D-glycerate) 0.0423 ± 0.0029 M, concentration(ATP) 0.0002 M, concentration(2-Phospho-D-glycerate) 0 to 0.02 M, concentration(Mg2+) 0.0054 M
  - ATP + D-Glycerate => ADP + 3-Phospho-D-glycerate; tissue leaf; inhibited by Glycolate; cofactor Mg2+; rate law Competitive inhibition; pH 7.8, 25 °C; concentration(D-Glycerate) 0.0001 to 0.001 M, concentration(Glycolate) 0 to 0.024 M, Ki(Glycolate) 0.016 ± 0.0021 M, concentration(Mg2+) 0.0052 M, concentration(ATP) 0.0002 M
  - D-Glycerate + ATP => ADP + 3-Phospho-D-glycerate; tissue leaf; inhibited by Glycolate; cofactor Mg2+; rate law Noncompetitive inhibition; pH 7.8, 25 °C; concentration(ATP) 0.0002 to 0.001 M, concentration(Mg2+) 0.0054 M, Ki(Glycolate) 0.0462 ± 0.0095 M, Ki(Glycolate) 0.0223 ± 0.0064 M, concentration(Glycolate) 0 to 0.034 M, concentration(D-Glycerate) 0.000271 M